Spermidine synthase (gene SRM, UniProt P19623, HMDBP00218, locus 1p36-p22); also called Putrescine aminopropyltransferase, SPDSY

Organism: Homo sapiens
Type: enzyme
EC: 2.5.1.16
General function: Involved in catalytic activity
Specific function: Catalyzes the production of spermidine from putrescine and decarboxylated S-adenosylmethionine (dcSAM). Has a strong preference for putrescine as substrate, and has very low activity towards 1,3-diaminopropane. Has extremely low activity towards spermidine.
Domains: Spermine_synth (PF01564)

Reactions
reaction R01920 (experimental data)
reaction R02869 (experimental data)
reaction R08359 (experimental data)

Pathways
Arginine and proline metabolism (map00330); beta-Alanine metabolism (map00410); Cystathionine Beta-Synthase Deficiency (SMP00177); Cysteine and methionine metabolism (map00270); Glutathione metabolism (map00480); Glycine N-methyltransferase Deficiency (SMP00222); Homocystinuria-megaloblastic anemia due to defect in cobalamin metabolism, cblG complementation type (SMP00570); Hypermethioninemia (SMP00341); Methionine Adenosyltransferase Deficiency (SMP00221); Methionine Metabolism (SMP00033); Methylenetetrahydrofolate Reductase Deficiency (MTHFRD) (SMP00340); S-Adenosylhomocysteine (SAH) Hydrolase Deficiency (SMP00214); Spermidine and Spermine Biosynthesis (SMP00445); spermidine biosynthesis

Associated metabolites
Spermidine; Spermine; Putrescine; S-Adenosylmethioninamine; 5'-Methylthioadenosine; Cadaverine; Aminopropylcadaverine

Gene Ontology
Biological process: small molecule metabolic process; spermidine biosynthetic process
Cellular component: cytosol
Function: catalytic activity
Molecular function: spermidine synthase activity; protein homodimerization activity

References
PMID 15489334, PMID 16710414, PMID 19413330, PMID 2344393, PMID 2069720